Phytohormone signaling response under chromatin remodeling
Regulation of Plant Growth and Development: A Review From a Chromatin Remodeling Perspective. Simon P. Ojolo, et al. Front Plant Sci. 2018;9:1232. PMC6113404, F4

Phytohormone signaling response under chromatin remodeling. Blue arrows represent activation/interaction, blue lines with perpendicular bars denote inhibition, red dashed lines indicate the mutated state of an ATPase, and the yellow arrow represents overexpression. Both BRM and PKL positively regulate GA biosynthesis by activating underlying genes. Phosphorylation of BRM and overexpression of CHR12 both activate the ABA response pathway, while dephosphorylation of BRM and interaction of SWI3B with HABI repress the ABA response. SWP73B negatively regulates CK biosynthesis and CK-mediated cell cycle changes. Mutations in BRM and SYD inhibit GA and IAA biosynthesis, while normal SYD positively regulates JA- and ET-dependent gene expression.
